Left side:
- 2,6-dichlorohydroquinone [2,6-dichloro-4-hydroxyphenolate]: CHEBI:141024; formula C6H3Cl2O2, charge -1; SMILES [O-]c1c(Cl)cc(O)cc1Cl
- O2 [dioxygen]: CHEBI:15379; formula O2, charge 0; SMILES O=O
Right side:
- (2E,4E)-2,6-dichloro-4-hydroxy-6-oxohexa-2,4-dienoate [(2E,4E)-2,6-dichloro-4-hydroxy‐6-oxohexa‐2,4-dienoate]: CHEBI:747817; formula C6H3Cl2O4, charge -1
Status: approved, chemically balanced.

Enzymes curated in Swiss-Prot (1 proteins, 1 organisms):
- Sphingobium chlorophenolicum: pcpA, 2,6-dichloro-p-hydroquinone 1,2-dioxygenase (Q9ZBB0; physiological direction left-to-right; experimental; PMID:10526172, PMID:10600501, PMID:23489289)

Literature: PMID:10600501, PMID:23489289, PMID:10526172

These participants make up RHEA:87599: 2,6-dichlorohydroquinone + O2 = (2E,4E)-2,6-dichloro-4-hydroxy-6-oxohexa-2,4-dienoate
